Type: synthetic organic

Targets:
- μ receptor [OPRM1] (agonist, biased agonist, selective; pKi 9.0; human; PMID 27533032)
- μ receptor [OPRM1] (agonist, biased agonist, selective; pEC50 8.3; human; PMID 27533032)

Ligand: PZM21